EC 1.14.12.12: naphthalene 1,2-dioxygenase (BRENDA) (part 2 of 3)
Reaction: Naphthalene + NADH + H+ + O2 = (1R,2S)-1,2-dihydronaphthalene-1,2-diol + NAD+

Protein in Pseudomonas putida: unable to grow on naphthalene; wild-type grown on naphthalene [Jeffrey 1975]; studied in [Ensley 1983b, Barriault 1999, Wackett 1988, Dutta 2017, Peng 2014]; 8859 [Boyd 2004]; ndoB (P0A110), ndoC (P0A112) (large alpha subunit and small beta subunit) [Piskonen 2008]; G7 [AbuBakr 2008]; ndoB (P0A110), ndoC (P0A112) (ndoB (P0A110): large subunit; ndoC (P0A112): small subunit) [Escalante 2017]; ndoB (P0A110) [Librando 2014]
Reaction and mechanism in Pseudomonas putida: naphthalene + NADH + H+ + O2 = (1R,2S)-1,2-dihydronaphthalene-1,2-diol + NAD+ (proposed mechanism) [Jeffrey 1975]
Natural substrates and products in Pseudomonas putida: naphthalene + NADH + O2 -> (1R,2S)-1,2-dihydronaphthalene-1,2-diol + NAD+ (initial oxidative reaction in bacterial naphthalene catabolism) [Jeffrey 1975]; naphthalene + NADH + H+ + O2 -> (1R,2S)-1,2-dihydronaphthalene-1,2-diol + NAD+ [Dutta 2017, Peng 2014, Escalante 2017, Librando 2014]
Substrates and products in Pseudomonas putida: naphthalene + NAD(P)H + O2 -> cis-(1R,2S)-1,2-dihydronaphthalene-1,2-diol + NAD(P)+ (product: only cis-isomer by bacteria, product rapidly autooxidizes to 1,2-naphthoquinone) [Jeffrey 1975]; indole + ? + O2 -> cis-indole-2,3-dihydrodiol (reaction of recombinant E. coli transformed with Pseudomonas sp. DNA) [Ensley 1983b]; 2-chlorobiphenyl + NADH + O2 -> 2-chloro-2',3'-dihydrobiphenyl-2',3'-diol + NAD+ (recombinant histidine-tagged terminal dioxygenase) [Barriault 1999]; 3-chlorobiphenyl + NADH + O2 -> 3-chloro-2',3'-dihydrobiphenyl-2',3'-diol + NAD+ (recombinant histidine-tagged terminal dioxygenase) [Barriault 1999]; 4-chlorobiphenyl + NADH + O2 -> 4-chloro-2',3'-dihydrobiphenyl-2',3'-diol + NAD+ (recombinant histidine-tagged terminal dioxygenase) [Barriault 1999]; indan + NADH + H+ + O2 -> 1-indanol + NAD+ [Wackett 1988]; 1,3-benzodithiole + NADH + O2 -> (R)-1,3-benzodithiole-1-oxide + NAD+ [Boyd 2004]; 1,4-benzo[d]dithiine + NADH + O2 -> (S)-1,4-benzo[d]dithiin-1-oxide + NAD+ [Boyd 2004]; 2,3-dihydro-1,4-benzo[d]dithiine + NADH + O2 -> (S)-2,3-dihydrobenzo[d]dithiin-1-oxide + NAD+ [Boyd 2004]; 2-methyl-1,3-benzodithiole + NADH + O2 -> (1S,2R)-2-methyl-1,3-benzodithiole-1-oxide + (1S,2S)-2-methyl-1,3-benzodithiole-1-oxide + NAD+ (product: cis and trans product) [Boyd 2004]; 3,4-dihydro-2H-1lambda4,5-benzodithiepin + NADH + O2 -> (S)-1,2,3,4-tetrahydro-1lambda4,5-benzodithiepin-1-oxide + NAD+ [Boyd 2004]; fulvic acid + NADH + H+ + O2 -> ? [AbuBakr 2008]; humic acid + NADH + H+ + O2 -> ? [AbuBakr 2008]; indole + NADH + H+ + O2 -> ? [AbuBakr 2008]; naphthalene + NADH + H+ + O2 -> 1,2-dihydronaphthalene-1,2-diol + NAD+ [AbuBakr 2008]; benzpyrene + NADH + H+ + O2 -> ? [Dutta 2017]; phenanthrene + NADH + H+ + O2 -> ? [Peng 2014, Librando 2014]; acenaphthene + NADH + H+ + O2 -> ? [Librando 2014]; acenaphthylene + NADH + H+ + O2 -> ? [Librando 2014]; anthanthrene + NADH + H+ + O2 -> ? [Librando 2014]; anthracene + NADH + H+ + O2 -> ? [Librando 2014]; benzo[a]coronene + NADH + H+ + O2 -> ? [Librando 2014]; benzo[a]naphthacene + NADH + H+ + O2 -> ? [Librando 2014]; benzo[a]pyrene + NADH + H+ + O2 -> ? [Librando 2014]; benzo[b]chrysene + NADH + H+ + O2 -> ? [Librando 2014]; benzo[b]fluorene + NADH + H+ + O2 -> ? [Librando 2014]; benzo[c]chrysene + NADH + H+ + O2 -> ? [Librando 2014]; benzo[c]phenanthrene + NADH + H+ + O2 -> ? [Librando 2014]; benzo[e]pyrene + NADH + H+ + O2 -> ? [Librando 2014]; benzo[ghi]fluoranthene + NADH + H+ + O2 -> ? [Librando 2014]
Substrates and products in Pseudomonas putida: benzo[ghi]naphtho[cde]perylene + NADH + H+ + O2 -> ? [Librando 2014]; benzo[ghi]perylene + NADH + H+ + O2 -> ? [Librando 2014]; benzo[j]fluoranthene + NADH + H+ + O2 -> ? [Librando 2014]; benzo[rst]dinaphtho[defg,ijkl]pentaphene + NADH + H+ + O2 -> ? [Librando 2014]; benzo[rst]phenanthro[1,10,9-cde]pentaphene + NADH + H+ + O2 -> ? [Librando 2014]; benz[a]anthracene + NADH + H+ + O2 -> ? [Librando 2014]; benz[e]acephenanthrylene + NADH + H+ + O2 -> ? [Librando 2014]; benz[rst]anthra[cde]pentaphene + NADH + H+ + O2 -> ? [Librando 2014]; chrysene + NADH + H+ + O2 -> ? [Librando 2014]; coronene + NADH + H+ + O2 -> ? [Librando 2014]; dibenzo[b,def]chrysene + NADH + H+ + O2 -> ? [Librando 2014]; dibenzo[bc,ef]coronene + NADH + H+ + O2 -> ? [Librando 2014]; dibenzo[g,p]chrysene + NADH + H+ + O2 -> ? [Librando 2014]; dibenzo[j,lm]naphtho[ab]perylene + NADH + H+ + O2 -> ? [Librando 2014]; dibenz[a,c]anthracene + NADH + H+ + O2 -> ? [Librando 2014]; dibenz[a,h]anthracene + NADH + H+ + O2 -> ? [Librando 2014]; dibenz[a,j]anthracene + NADH + H+ + O2 -> ? [Librando 2014]; dinaphtho[defg,opqr]pentacene + NADH + H+ + O2 -> ? [Librando 2014]; fluoranthene + NADH + H+ + O2 -> ? [Librando 2014]; fluorine + NADH + H+ + O2 -> ? [Librando 2014]; hexabenzo[a,cd,f,j,lm,o]perylene + NADH + H+ + O2 -> ? [Librando 2014]; naphthacene + NADH + H+ + O2 -> ? [Librando 2014]; naphtho[a]anthracene + NADH + H+ + O2 -> ? [Librando 2014]; naphtho[bcd]perylene + NADH + H+ + O2 -> ? [Librando 2014]; naphtho[d]coronene + NADH + H+ + O2 -> ? [Librando 2014]; pentabenzo[a,cd,f,j,lm]perylene + NADH + H+ + O2 -> ? [Librando 2014]; pentacene + NADH + H+ + O2 -> ? [Librando 2014]; pentaphene + NADH + H+ + O2 -> ? [Librando 2014]; perylene + NADH + H+ + O2 -> ? [Librando 2014]; phenanthro[3,4-c]phenanthrene + NADH + H+ + O2 -> ? [Librando 2014]; picene + NADH + H+ + O2 -> ? [Librando 2014]; pyranthrene + NADH + H+ + O2 -> ? [Librando 2014]; pyrene + NADH + H+ + O2 -> ? [Librando 2014]; tetrabenzo[a,cd,f,lm]perylene + NADH + H+ + O2 -> ? [Librando 2014]; triphenylene + NADH + H+ + O2 -> ? [Librando 2014]
Cofactors in Pseudomonas putida: FAD [Jeffrey 1975]; NADH [Jeffrey 1975, Dutta 2017, Peng 2014, Escalante 2017, Librando 2014]; NADPH [Jeffrey 1975]
Function in Pseudomonas putida: metabolism (the naphthalene dioxygenase system can develop the capacity of plants to tolerate a high concentration of phenanthrene and metabolize phenanthrene in vivo) [Peng 2014]
Subunits in Pseudomonas putida: x * 53000 + x * 25000, histidine-tagged recombinant enzyme, SDS-PAGE [Barriault 1999]
Molecular weight in Pseudomonas putida: three component enzyme system consisting of: component A, i.e. ferredoxinNAP reductase, component B, i.e. terminal oxygenase ISPNAP, and component C, i.e. ferredoxinNAP [Jeffrey 1975]; 25000 Da (x * 53000 + x * 25000, histidine-tagged recombinant enzyme, SDS-PAGE) [Barriault 1999]; 53000 Da (x * 53000 + x * 25000, histidine-tagged recombinant enzyme, SDS-PAGE) [Barriault 1999]
pH optimum in Pseudomonas putida: 7.2 (assay at) [Jeffrey 1975]
Storage in Pseudomonas putida: 23-25°C, buffer, 14 days, loss of about 80% activity [AbuBakr 2008]
Cloning in Pseudomonas putida: strain G7, fragment of plasmid NAH7 cloned and expressed in Escherichia coli HB101 [Ensley 1983b]; expression of histidine tagged enzyme in Escherichia coli [Barriault 1999]; His-tagged, expressed in Escherichia coli [AbuBakr 2008]; expressed in Escherichia coli, Arabidopsis thaliana and Oryza sativa [Peng 2014]
Purification in Pseudomonas putida: metal affinity chromatography [AbuBakr 2008]; Ni-NTA column chromatography [Peng 2014]
Names used in Pseudomonas putida: naphthalene dioxygenase [Boyd 2004, Piskonen 2008]; NDO [Boyd 2004, Escalante 2017, Librando 2014]; naphthalene 1,2-dioxygenase [AbuBakr 2008]; nahAc [Dutta 2017]

Protein in Sphingomonas sp.: studied in [Jouanneau 2006]
Substrates and products in Sphingomonas sp.: 3 benz[a]anthracene + 3 NADH + 3 O2 + 3 H+ -> benz[a]anthracene-10,11-cis-dihydrodiol + benz[a]anthracene-8,9-cis-dihydrodiol + benz[a]anthracene-1,2-cis-dihydrodiol + 3 NAD+ [Jouanneau 2006]; benz[a]anthracene-1,2-cis-dihydrodiol + NADH + O2 -> benz[a]anthracene-1,2,10,11-bis-cis-dihydrodiol + NAD+ [Jouanneau 2006]; benz[a]anthracene-10,11-cis-dihydrodiol + NADH + O2 -> benz[a]anthracene-1,2,10,11-bis-cis-dihydrodiol + NAD+ [Jouanneau 2006]; biphenyl + NADH + O2 -> ? + NAD+ [Jouanneau 2006]; chrysene + NADH + O2 -> chrysene-3,4-cis-dihydrodiol + chrysene-3,4,9,10-bis-cis-dihydrodiol + NAD+ [Jouanneau 2006]; naphthalene + NADH + O2 -> (1R,2S)-1,2-dihydronaphthalene-1,2-diol + NAD+ [Jouanneau 2006]; phenanthrene + NADH + O2 -> ? + NAD+ [Jouanneau 2006]
Cofactors in Sphingomonas sp.: NADH [Jouanneau 2006]
Metals and ions in Sphingomonas sp.: Fe2+ (the iron content of the oxygenase component ht-PhnI varies between 1.73 and 2.55 Fe atoms per pair of subunits depending on preparation, preincubation of ht-PhnI with ferrous ions under reducing conditions prior to enzyme assay results in a marginal increase of activity, the iron content of the ferredoxin component ht-PhnA3 is estimated to be 1.5 mol/mol of ferredoxin) [Jouanneau 2006]
KM in Sphingomonas sp.: 0.00042 mM for biphenyl (at 30°C in reaction mixtures containing 0.00013 mM ht-PhnI and 0.5 mM NADH in 50 mM potassium phosphate buffer, pH 7.0) [Jouanneau 2006]; 0.00092 mM for Naphthalene (at 30°C in reaction mixtures containing 0.00013 mM ht-PhnI and 0.5 mM NADH in 50 mM potassium phosphate buffer, pH 7.0) [Jouanneau 2006]
kcat in Sphingomonas sp.: 1.01 s-1 for biphenyl (at 30°C in reaction mixtures containing 0.00013 mM ht-PhnI and 0.5 mM NADH in 50 mM potassium phosphate buffer, pH 7.0) [Jouanneau 2006]; 1.82 s-1 for Naphthalene (at 30°C in reaction mixtures containing 0.00013 mM ht-PhnI and 0.5 mM NADH in 50 mM potassium phosphate buffer, pH 7.0) [Jouanneau 2006]
Subunits in Sphingomonas sp.: hexamer (3 * 52000, 3 * 20000, alpha3beta3 hexamer, oxygenase component, SDS-PAGE) [Jouanneau 2006]; monomer (1 * 13500, ferredoxin component, gel filtration) [Jouanneau 2006]
Molecular weight in Sphingomonas sp.: 13500 Da (ferredoxin component, gel filtration) [Jouanneau 2006]; 20000 Da (3 * 52000, 3 * 20000, alpha3beta3 hexamer, oxygenase component, SDS-PAGE) [Jouanneau 2006]; 45000 Da (reductase component, gel filtration) [Jouanneau 2006]; 52000 Da (3 * 52000, 3 * 20000, alpha3beta3 hexamer, oxygenase component, SDS-PAGE) [Jouanneau 2006]; 200000 Da (oxydase component, gel filtration) [Jouanneau 2006]
Cloning in Sphingomonas sp.: expressed in Pseudomonas putida [Jouanneau 2006]
Purification in Sphingomonas sp.: DEAE-cellulose DE52 column chromatography, immobilized metal affinity chromatography and DEAE cellulose column chromatography [Jouanneau 2006]
Names used in Sphingomonas sp.: naphthalene dioxygenase (the enzyme is a three-component dioxygenase complex consisting of ht-PhnI (oxygenase component), ht-PhnA3 (ferredoxin component), and ht-PhnA4 (reductase component)) [Jouanneau 2006]

Protein in Rhodococcus sp.: studied in [Larkin 1999, Malik 2002, Gakhar 2005]
Substrates and products in Rhodococcus sp.: naphthalene + NAD(P)H + O2 -> cis-(1R,2S)-1,2-dihydronaphthalene-1,2-diol + NAD(P)+ [Larkin 1999]; indole + NADH + O2 -> (2S,3S)-2,3-dihydro-1H-indole-2,3-diol + NAD+ [Gakhar 2005]; naphthalene + NADH + O2 -> (1R,2S)-1,2-dihydronaphthalene-1,2-diol + NAD+ [Gakhar 2005]
Cofactors in Rhodococcus sp.: FAD (stimulates activity of terminal oxygenase ISPNAR) [Larkin 1999]; FMN (stimulates activity of terminal oxygenase ISPNAR) [Larkin 1999]; NADH [Larkin 1999, Gakhar 2005]; NADPH [Larkin 1999]
Metals and ions in Rhodococcus sp.: Fe2+ (terminal dioxygenase ISPNAR may be a Rieske-type iron-sulfur protein containing 2.4 g-atoms of iron and 2.1 g-atoms of sulfur per alpha,beta subunit) [Larkin 1999]
Specific activity in Rhodococcus sp.: 0.006 µmol/min/mg (activity of terminal dioxygenase ISPNAR) [Larkin 1999]
Subunits in Rhodococcus sp.: X-ray structure data from Pseudomonas sp. 9861-4 suggest an alpha3,beta3 hexameric structure [Larkin 1999]; tetramer (alpha2beta2, 2 * 55000 + 2 * 23000, SDS-PAGE) [Larkin 1999]; hexamer (x-ray crystallography) [Gakhar 2005]
Molecular weight in Rhodococcus sp.: 23000 Da (alpha2beta2, 2 * 55000 + 2 * 23000, SDS-PAGE) [Larkin 1999]; 55000 Da (alpha2beta2, 2 * 55000 + 2 * 23000, SDS-PAGE) [Larkin 1999]; 155000 Da (terminal dioxygenase ISPNAR, gel filtration) [Larkin 1999]
Thermal stability in Rhodococcus sp.: 95 °C (the enzyme does not completely unfold even at 95°C) [Gakhar 2005]
Crystal structure in Rhodococcus sp.: diffraction-quality crystals by hangig-drop method, 2.3 A resolution [Malik 2002]; hanging drop vapour diffusion method using 2-methyl-2,4-pentanediol as a precipitant [Gakhar 2005]
Purification in Rhodococcus sp.: Blue Sepharose, Q-Sepharose, Superose 12, purification of component B, the terminal oxygenase ISPNAR [Larkin 1999]
Names used in Rhodococcus sp.: NDO [Gakhar 2005]

Protein in Corynebacterium renale: grown on naphthalene as sole carbon source [Dua 1981]
Substrates and products in Corynebacterium renale: naphthalene + NADH + O2 -> cis-(1R,2S)-1,2-dihydronaphthalene-1,2-diol + NAD+ [Dua 1981]
Cofactors in Corynebacterium renale: cytochrome P-450 is no cofactor [Dua 1981]; NADH [Dua 1981]
Metals and ions in Corynebacterium renale: Fe2+ (non-heme iron protein) [Dua 1981]
KM in Corynebacterium renale: 1.42 mM for NADH [Dua 1981]; 2.9 mM for Naphthalene [Dua 1981]
Specific activity in Corynebacterium renale: 1.05 µmol/min/mg [Dua 1981]
Subunits in Corynebacterium renale: dimer (1 * 43000 + 1 * 56000, SDS-PAGE) [Dua 1981]
Molecular weight in Corynebacterium renale: 43000 Da (1 * 43000 + 1 * 56000, SDS-PAGE) [Dua 1981]; 56000 Da (1 * 43000 + 1 * 56000, SDS-PAGE) [Dua 1981]; 99000 Da (gel filtration) [Dua 1981]
pH optimum in Corynebacterium renale: 6.5 [Dua 1981]
Temperature optimum in Corynebacterium renale: 30 °C [Dua 1981]
Organic solvents in Corynebacterium renale: 2-methoxyethanol (stable to) [Dua 1981]
Purification in Corynebacterium renale: ammonium sulfate, Sephadex G-75, DEAE-cellulose [Dua 1981]

Protein in Pseudomonas sp. NCIB 9816-4: studied in [Lee 2006, Ferraro 2006, Seo 2013]
Substrates and products in Pseudomonas sp. NCIB 9816-4: 2-chlorophenol + NADH + O2 -> chlorohydroquinone + NAD+ [Lee 2006]; 3-chlorophenol + NADH + O2 -> chlorohydroquinone + 4-chlorocatechol + NAD+ [Lee 2006]; 4-chlorophenol + NADH + O2 -> 4-chlorocatechol + NAD+ [Lee 2006]; m-cresol + NADH + O2 -> methylhydroquinone + 3-methylcatechol + 4-methylcatechol + NAD+ [Lee 2006]; naphthalene + NAD(P)H + O2 -> cis-(1R,2S)-1,2-dihydronaphthalene-1,2-diol + NAD(P)+ [Lee 2006]; 3-nitrotoluene + NADH + O2 -> 4-nitrobenzyl alcohol + NAD+ [Ferraro 2006]; anthracene + NADH + O2 -> (1R,2S)-1,2-dihydroanthracene-1,2-diol + (1S,2R)-1,2-dihydroanthracene-1,2-diol + NAD+ [Ferraro 2006]; biphenyl + NADH + O2 -> ? + NAD+ [Ferraro 2006]; naphthalene + NADH + O2 -> (1R,2S)-1,2-dihydronaphthalene-1,2-diol + NAD+ [Ferraro 2006]; phenanthrene + NADH + O2 -> (1R,2S)-1,2-dihydrophenanthrene-1,2-diol + (1S,2R)-1,2-dihydrophenanthrene-1,2-diol + (3R,4S)-3,4-dihydrophenanthrene-3,4-diol + (3S,4R)-3,4-dihydrophenanthrene-3,4-diol + NAD+ [Ferraro 2006]; (2S)-flavanone + NADH + H+ + O2 -> 8-hydroxy-(2S)-flavanone + NAD+ + ? (no substrate for wild-type, substrate for mutants F224C, F224K, F224Q, F224Y; product: product has an oxygen atom directly attached to the aromatic ring. Upon completion of the dihydroxylation, the oxygen atom on the C-ring is believed to expel the 7-OH group through donation of its lone pair electrons and the charged intermediate. Once formed this readily re-aromatizes to provide 8-hydroxyflavanones or 8-hydroxyisoflavanones) [Seo 2013]; (3S)-isoflavanone + NADH + H+ + O2 -> 8-hydroxy-(3S)-isoflavanone + NAD+ + ? (no substrate for wild-type, substrate for mutants F224K, F224Y; product: product has an oxygen atom directly attached to the aromatic ring. Upon completion of the dihydroxylation, the oxygen atom on the C-ring is believed to expel the 7-OH group through donation of its lone pair electrons and the charged intermediate. Once formed this readily re-aromatizes to provide 8-hydroxyflavanones or 8-hydroxyisoflavanones) [Seo 2013]; naphthalene + NADH + H+ + O2 -> (1R,2S)-1,2-dihydronaphthalene-1,2-diol + NAD+ [Seo 2013]

Protein in Pseudomonas putida G7: studied in [Ensley 1983b, Barriault 1999]; ndoB (P0A110), ndoC (P0A112) (large alpha subunit and small beta subunit) [Piskonen 2008]; G7 [AbuBakr 2008]
Substrates and products in Pseudomonas putida G7: indole + ? + O2 -> cis-indole-2,3-dihydrodiol (reaction of recombinant E. coli transformed with Pseudomonas sp. DNA) [Ensley 1983b]; 2-chlorobiphenyl + NADH + O2 -> 2-chloro-2',3'-dihydrobiphenyl-2',3'-diol + NAD+ (recombinant histidine-tagged terminal dioxygenase) [Barriault 1999]; 3-chlorobiphenyl + NADH + O2 -> 3-chloro-2',3'-dihydrobiphenyl-2',3'-diol + NAD+ (recombinant histidine-tagged terminal dioxygenase) [Barriault 1999]; 4-chlorobiphenyl + NADH + O2 -> 4-chloro-2',3'-dihydrobiphenyl-2',3'-diol + NAD+ (recombinant histidine-tagged terminal dioxygenase) [Barriault 1999]; fulvic acid + NADH + H+ + O2 -> ? [AbuBakr 2008]; humic acid + NADH + H+ + O2 -> ? [AbuBakr 2008]; indole + NADH + H+ + O2 -> ? [AbuBakr 2008]; naphthalene + NADH + H+ + O2 -> 1,2-dihydronaphthalene-1,2-diol + NAD+ [AbuBakr 2008]

Protein in Ralstonia sp.: studied in [Tondervik 2012]
Substrates and products in Ralstonia sp.: 1,2,4-trimethylnaphthalene + NADH + H+ + O2 -> ? + NAD+ (product: generation of mono- and dioxygenated products) [Tondervik 2012]; 1,2,5-trimethylnaphthalene + NADH + H+ + O2 -> ? + NAD+ (product: generation of mostly mono- and some dioxygenated products) [Tondervik 2012]; 1,4-dimethylnaphthalene + NADH + H+ + O2 -> ? + NAD+ (product: generation of monooxygenated products) [Tondervik 2012]; 1,5-dimethylnaphthalene + NADH + H+ + O2 -> ? + NAD+ (product: generation of monooxygenated products) [Tondervik 2012]; 1-methylnaphthalene + NADH + H+ + O2 -> ? + NAD+ (product: generation of dioxygenated product, but mainly formation of side-chain monooxygenated product) [Tondervik 2012]; 2,3-dimethylnaphthalene + NADH + H+ + O2 -> ? + NAD+ (product: generation of mono- and mostly dioxygenated products) [Tondervik 2012]; 2,4,6-trimethylnaphthalene + NADH + H+ + O2 -> ? + NAD+ (product: generation of mostly mono- and some dioxygenated products) [Tondervik 2012]; 2-methylnaphthalene + NADH + H+ + O2 -> ? + NAD+ (product: generation of two different dioxygenated products) [Tondervik 2012]; naphthalene + NADH + H+ + O2 -> (1R,2S)-1,2-dihydronaphthalene-1,2-diol + NAD+ (product: exclusive product) [Tondervik 2012]
Cloning in Ralstonia sp.: expression in Escherichia coli [Tondervik 2012]

Protein in Escherichia coli: studied in [Karlsson 2005, McIver 2008]
Substrates and products in Escherichia coli: indole + NADH + O2 -> (2S,3S)-2,3-dihydro-1H-indole-2,3-diol + NAD+ [Karlsson 2005]
Cofactors in Escherichia coli: NADH [Karlsson 2005]
Metals and ions in Escherichia coli: Iron (in the presence of the aromatic substrate indole, nitric oxide is bound end-on to the active-site mononuclear iron of NDO) [Karlsson 2005]
Crystal structure in Escherichia coli: crystallized at 8°C using the vapor-diffusion method with a reservoir solution of 2 M (NH4)2SO4 and 2-3% dioxane in 50 mM 2-morpholinoethanesulfonic acid, pH 6.0 [Karlsson 2005]
Application in Escherichia coli: synthesis (oxidation of naphthalene to produce optically pure (+)-cis-(1R,2S)-1,2-naphthalene dihydrodiol. Increase of productivity of the biotransformation by using resting cells. The biocatalyst is recycled for at least four runs in both suspended and immobilized form. Suspended resting cells retain their activity for at least four runs for 6 h recycle, but the stability is not retained for more than two runs for 12 h recycle. The stability of the 12 h recycle is improved by immobilization) [McIver 2008]
Names used in Escherichia coli: naphthalene dioxygenase [Karlsson 2005]; NDO [Karlsson 2005]

Protein in Sphingomonas sp. CHY-1: studied in [Jouanneau 2016]
Substrates and products in Sphingomonas sp. CHY-1: benzo[a]pyrene + NADH + H+ + O2 -> cis-9,10-dihydroxy-9,10-dihydrobenzo[a]pyrene + NAD+ [Jouanneau 2016]; benz[a]anthracene + NADH + H+ + O2 -> cis,cis-1,2,10,11-tetrahydroxy-1,2,10,11-tetrahydrobenz[a]anthracene + NAD+ [Jouanneau 2016]; chrysene + NADH + H+ + O2 -> cis-3,4-dihydroxy-3,4-dihydrochrysene + NAD+ [Jouanneau 2016]; fluoranthene + NADH + H+ + O2 -> cis-7,8-dihydroxy-7,8-dihydrofluoranthene + cis-2,3-dihydroxy-2,3-dihydrofluoranthene + NAD+ [Jouanneau 2016]; pyrene + NADH + H+ + O2 -> pyrene cis-4,5-dihydrodiol + NAD+ (poor substrate) [Jouanneau 2016]
Cofactors in Sphingomonas sp. CHY-1: NADH [Jouanneau 2016]
Cloning in Sphingomonas sp. CHY-1: expressed in Escherichia coli BL21(DE3) cells [Jouanneau 2016]

Protein in Comamonas sp. MQ: nagAc (G9IE62), nagAd (G9IE63) (nagAc (G9IE62): large subunit; nagAd (G9IE63): small subunit) [Zhang 2014]
Natural substrates and products in Comamonas sp. MQ: naphthalene + NADH + H+ + O2 -> (1R,2S)-1,2-dihydronaphthalene-1,2-diol + NAD+ [Zhang 2014]
Substrates and products in Comamonas sp. MQ: indole + NADH + H+ + O2 -> cis-indole-2,3-dihydrodiol + NAD+ [Zhang 2014]
Cofactors in Comamonas sp. MQ: NADH [Zhang 2014]
Cloning in Comamonas sp. MQ: expressed in Escherichia coli BL21(DE3) cells [Zhang 2014]
Names used in Comamonas sp. MQ: NAG [Zhang 2014]; NDO [Zhang 2014]

Protein in Pseudomonas putida 8859: 8859 [Boyd 2004]
Substrates and products in Pseudomonas putida 8859: 1,3-benzodithiole + NADH + O2 -> (R)-1,3-benzodithiole-1-oxide + NAD+ [Boyd 2004]; 1,4-benzo[d]dithiine + NADH + O2 -> (S)-1,4-benzo[d]dithiin-1-oxide + NAD+ [Boyd 2004]; 2,3-dihydro-1,4-benzo[d]dithiine + NADH + O2 -> (S)-2,3-dihydrobenzo[d]dithiin-1-oxide + NAD+ [Boyd 2004]; 2-methyl-1,3-benzodithiole + NADH + O2 -> (1S,2R)-2-methyl-1,3-benzodithiole-1-oxide + (1S,2S)-2-methyl-1,3-benzodithiole-1-oxide + NAD+ (product: cis and trans product) [Boyd 2004]; 3,4-dihydro-2H-1lambda4,5-benzodithiepin + NADH + O2 -> (S)-1,2,3,4-tetrahydro-1lambda4,5-benzodithiepin-1-oxide + NAD+ [Boyd 2004]

Protein in Ralstonia sp. U2: studied in [Tondervik 2012]
Substrates and products in Ralstonia sp. U2: 1,2,4-trimethylnaphthalene + NADH + H+ + O2 -> ? + NAD+ (product: generation of mono- and dioxygenated products) [Tondervik 2012]; 1,2,5-trimethylnaphthalene + NADH + H+ + O2 -> ? + NAD+ (product: generation of mostly mono- and some dioxygenated products) [Tondervik 2012]; 1,4-dimethylnaphthalene + NADH + H+ + O2 -> ? + NAD+ (product: generation of monooxygenated products) [Tondervik 2012]; 1,5-dimethylnaphthalene + NADH + H+ + O2 -> ? + NAD+ (product: generation of monooxygenated products) [Tondervik 2012]; naphthalene + NADH + H+ + O2 -> (1R,2S)-1,2-dihydronaphthalene-1,2-diol + NAD+ (product: exclusive product) [Tondervik 2012]

Protein in Pseudomonas sp. NCIB 9616-4: studied in [Chopard 2012]
Substrates and products in Pseudomonas sp. NCIB 9616-4: 2-methylquinoline + NADH + H+ + O2 -> (5R,6S)-2-methyl-5,6-dihydroquinoline-5,6-diol + 2-methylquinolin-8-ol + NAD+ (product: 99% total conversion, giving 92% (5R,6S)-2-methyl-5,6-dihydroquinoline-5,6-diol and 8% 2-methylquinolin-8-ol) [Chopard 2012]; 3-methylisoquinoline + NADH + H+ + O2 -> cis-3-methyl-7,8-dihydroisoquinoline-7,8-diol + 3-methylisoquinolin-5-ol + NAD+ (product: 99% total conversion, giving 73% cis-3-methyl-7,8-dihydroisoquinoline-7,8-diol + 27% 3-methylisoquinolin-5-ol) [Chopard 2012]; 8-methylquinoline + NADH + H+ + O2 -> 5,6-dihydroquinolin-8-ylmethanol + (5R,6S)-8-methyl-5,6-dihydroquinoline-5,6-diol + NAD+ (product: 78% total conversion, giving 72% 5,6-dihydroquinolin-8-ylmethanol + 28% (5R,6S)-8-methyl-5,6-dihydroquinoline-5,6-diol) [Chopard 2012]; quinazoline + NADH + H+ + O2 -> (5R,6S)-5,6-dihydroquinazoline-5,6-diol + quinazolin-8-ol (product: 99% total conversion, givng 56% (5R,6S)-5,6-dihydroquinazoline-5,6-diol + 43% quinazolin-8-ol) [Chopard 2012]; quinoline + NADH + H+ + O2 -> (5R,6S)-5,6-dihydroquinoline-5,6-diol + quinolin-3-ol + NAD+ (product: 66% total conversion, giving 55% (5R,6S)-5,6-dihydroquinoline-5,6-diol and 35% quinolin-3-ol) [Chopard 2012]

Protein in plasmid NAH7: nahA (Q52009) (reductase component of the naphthalene dioxygenase system) [Yen 1992]
Function in plasmid NAH7: physiological function (electron transfer subunit TmoF stimulates T4MO activity two- to threefold when coexpressed in Escherichia coli or Pseudomonas putida. The reductase component of the naphthalene dioxygenase system, encoded by the nahA gene of plasmid NAH7 from Pseudomonas putida G7, can largely replace the TmoF protein in stimulating T4MO activity, and TmoF can partially replace the NahA protein in forming active naphthalene dioxygenase) [Yen 1992]
Subunits in plasmid NAH7: x * 37000, SDS-PAGE of electron transfer subunit TmoF [Yen 1992]
Molecular weight in plasmid NAH7: 37000 Da [Yen 1992]
Cloning in plasmid NAH7: expression in Escherichia coi or Pseudomonas putida [Yen 1992]
Names used in plasmid NAH7: NAHA [Yen 1992]

Protein in Pseudomonas sp. C18: doxB (P0A111) [Ferraro 2017]
Natural substrates and products in Pseudomonas sp. C18: naphthalene + NADH + H+ + O2 -> (1R,2S)-1,2-dihydronaphthalene-1,2-diol + NAD+ [Ferraro 2017]
Substrates and products in Pseudomonas sp. C18: 1-chloronaphthalene + NADH + H+ + O2 -> (1R,2S)-5-chloro-1,2-dihydronaphthalene-1,2-diol + (1S,2R)-8-chloro-1,2-dihydronaphthalene-1,2-diol + NAD+ [Ferraro 2017]; benzamide + NADH + H+ + O2 -> ? [Ferraro 2017]; ethylbenzene + NADH + H+ + O2 -> (S)-1-phenylethanol + (R)-1-phenylethanol + NAD+ [Ferraro 2017]; ethylphenyl sulfide + NADH + H+ + O2 -> (R)-ethylphenyl sulfoxide + NAD+ [Ferraro 2017]

Protein in Rhodococcus sp. ustb-1: studied in [Jin 2015]
Natural substrates and products in Rhodococcus sp. ustb-1: naphthalene + NADH + H+ + O2 -> (1R,2S)-1,2-dihydronaphthalene-1,2-diol + NAD+ [Jin 2015]
Substrates and products in Rhodococcus sp. ustb-1: pyrene + NADH + H+ + O2 -> pyrene cis-4,5-dihydrodiol + NAD+ [Jin 2015]
Cofactors in Rhodococcus sp. ustb-1: NADH [Jin 2015]
Names used in Rhodococcus sp. ustb-1: NDO [Jin 2015]

References:
[Jeffrey 1975] Jeffrey, A.M.; Yeh, H.J.C.; Jerina, D.M.; Patel, T.R.; Davey, J.F.; Gibson, D.T. Initial reactions in the oxidation of naphthalene by Pseudomonas putida (1975), Biochemistry, 14, 575-584.
[Dua 1981] Dua, R.D.; Meera, S. Purification and characterisation of naphthalene oxygenase from Corynebacterium renale (1981), Eur. J. Biochem., 120, 461-465.
[Ensley 1983b] Ensley, B.D.; Ratzkin, B.J.; Osslund, T.D.; Simon, M.J.; Wackett, L.P.; Gibson, D.T. Expression of naphthalene oxidation genes in Escherichia coli results in the biosynthesis of indigo (1983), Science, 222, 167-169.
[Larkin 1999] Larkin, M.J.; Allen, C.C.R.; Kulakov, L.A.; Lipscomb, D.A. Purification and characterization of a novel naphthalene dioxygenase from Rhodococcus sp. strain NCIMB12038 (1999), J. Bacteriol., 181, 6200-6204.
[Barriault 1999] Barriault, D.; Sylvestre, M. Functionality of biphenyl 2,3-dioxygenase components in naphthalene 1,2-dioxygenase (1999), Appl. Microbiol. Biotechnol., 51, 592-597.
[Malik 2002] Malik, Z.A.; Allen, C.C.; Gakhar, L.; Lipscomb, D.A.; Larkin, M.J.; Ramaswamy, S. Crystallization and preliminary X-ray diffraction analysis of naphthalene dioxygenase from Rhodococcus sp. strain NCIMB 12038 (2002), Acta Crystallogr. Sect. D, 58, 2173-2174.
[Wackett 1988] Wackett, L.P.; Kwart, L.D.; Gibson, D.T. Benzylic monooxygenation catalyzed by toluene dioxygenase from Pseudomonas putida (1988), Biochemistry, 27, 1360-1367.
[Boyd 2004] Boyd, D.R.; Sharma, N.D.; Haughey, S.A.; Kennedy, M.A.; Malone, J.F.; Shepherd, S.D.; Allen, C.C.R.; Dalton, H. Dioxygenase-catalyzed sulfoxidation of bicyclic alkylaryl sulfides and chemoenzymatic synthesis of acyclic disulfoxides (2004), Tetrahedron, 60, 549-559.
[Jouanneau 2006] Jouanneau, Y.; Meyer, C.; Jakoncic, J.; Stojanoff, V.; Gaillard, J. Characterization of a naphthalene dioxygenase endowed with an exceptionally broad substrate specificity toward polycyclic aromatic hydrocarbons (2006), Biochemistry, 45, 12380-12391.
[Lee 2006] Lee, K. p-hydroxylation reactions catalyzed by naphthalene dioxygenase (2006), FEMS Microbiol. Lett., 255, 316-320.
[Gakhar 2005] Gakhar, L.; Malik, Z.A.; Allen, C.C.; Lipscomb, D.A.; Larkin, M.J.; Ramaswamy, S. Structure and increased thermostability of Rhodococcus sp. naphthalene 1,2-dioxygenase (2005), J. Bacteriol., 187, 7222-7231.
[Ferraro 2006] Ferraro, D.J.; Okerlund, A.L.; Mowers, J.C.; Ramaswamy, S. Structural basis for regioselectivity and stereoselectivity of product formation by naphthalene 1,2-dioxygenase (2006), J. Bacteriol., 188, 6986-6994.
[Karlsson 2005] Karlsson, A.; Parales, J.V.; Parales, R.E.; Gibson, D.T.; Eklund, H.; Ramaswamy, S. NO binding to naphthalene dioxygenase (2005), J. Biol. Inorg. Chem., 10, 483-489.
[McIver 2008] McIver, A.M.; Garikipati, S.V.; Bankole, K.S.; Gyamerah, M.; Peeples, T.L. Microbial oxidation of naphthalene to cis-1,2-naphthalene dihydrodiol using naphthalene dioxygenase in biphasic media (2008), Biotechnol. Prog., 24, 593-598.
[Piskonen 2008] Piskonen, R.; Nyyssoenen, M.; Itaevaara, M. Evaluating the biodegradation of aromatic hydrocarbons by monitoring of several functional genes (2008), Biodegradation, 19, 883-895.
[AbuBakr 2008] AbuBakr, S.; Macmil, S.; Nanny, M.; Duncan, K. Enzymatic transformation of humic substances by NDO (2008), Soil Biol. Biochem., 40, 2055-2062.
[Seo 2013] Seo, J.; Ryu, J.Y.; Han, J.; Ahn, J.H.; Sadowsky, M.J.; Hur, H.G.; Chong, Y. Amino acid substitutions in naphthalene dioxygenase from Pseudomonas sp. strain NCIB 9816-4 result in regio- and stereo-specific hydroxylation of flavanone and isoflavanone (2013), Appl. Microbiol. Biotechnol., 97, 693-704.
[Tondervik 2012] Tondervik, A.; Bruheim, P.; Berg, L.; Ellingsen, T.E.; Kotlar, H.K.; Valla, S.; Throne-Holst, M. Ralstonia sp. U2 naphthalene dioxygenase and Comamonas sp. JS765 nitrobenzene dioxygenase show differences in activity towards methylated naphthalenes (2012), J. Biosci. Bioeng., 113, 173-178.
[Chopard 2012] Chopard, C.; Bertho, G.; Prange, T. Naphthalene-dioxygenase catalysed cis-dihydroxylation of bicyclic azaarenes (2012), RSC Adv., 2, 605-615.
[Yen 1992] Yen, K.M.; Karl, M.R. Identification of a new gene, tmoF, in the Pseudomonas mendocina KR1 gene cluster encoding toluene-4-monooxygenase (1992), J. Bacteriol., 174, 7253-7261.
[Dutta 2017] Dutta, K.; Shityakov, S.; Das, P.P.; Ghosh, C. Enhanced biodegradation of mixed PAHs by mutated naphthalene 1,2-dioxygenase encoded by Pseudomonas putida strain KD6 isolated from petroleum refinery waste (2017), 3 Biotech, 7, 365 .
[Zhang 2014] Zhang, X.; Qu, Y.; Ma, Q.; Kong, C.; Zhou, H.; Cao, X.; Shen, W.; Shen, E.; Zhou, J. Production of indirubin from tryptophan by recombinant Escherichia coli containing naphthalene dioxygenase genes from Comamonas sp. MQ (2014), Appl. Biochem. Biotechnol., 172, 3194-3206 .
[Jouanneau 2016] Jouanneau, Y.; Meyer, C.; Duraffourg, N. Dihydroxylation of four- and five-ring aromatic hydrocarbons by the naphthalene dioxygenase from Sphingomonas CHY-1 (2016), Appl. Microbiol. Biotechnol., 100, 1253-1263 .
[Jin 2015] Jin, J.N.; Yao, J.; Zhang, Q.Y.; Yu, C.; Chen, P.; Liu, W.J.; Peng, D.N.; Choi, M.M. An integrated approach of bioassay and molecular docking to study the dihydroxylation mechanism of pyrene by naphthalene dioxygenase in Rhodococcus sp. ustb-1 (2015), Chemosphere, 128, 307-313 .
[Peng 2014] Peng, R.H.; Fu, X.Y.; Zhao, W.; Tian, Y.S.; Zhu, B.; Han, H.J.; Xu, J.; Yao, Q.H. Phytoremediation of phenanthrene by transgenic plants transformed with a naphthalene dioxygenase system from Pseudomonas (2014), Environ. Sci. Technol., 48, 12824-12832 .
[Ferraro 2017] Ferraro, D.J.; Okerlund, A.; Brown, E.; Ramaswamy, S. One enzyme, many reactions structural basis for the various reactions catalyzed by naphthalene 1,2-dioxygenase (2017), IUCrJ, 4, 648-656 .
[Escalante 2017] Escalante, D.E.; Aukema, K.G.; Wackett, L.P.; Aksan, A. Simulation of the bottleneck controlling access into a Rieske active site Predicting substrates of naphthalene 1,2-dioxygenase (2017), J. Chem. Inf. Model., 57, 550-561 .
[Librando 2014] Librando, V.; Pappalardo, M. Theoretical approach to the innovative mutation of naphthalene 1,2-dioxygenase a molecular dynamics and docking study (2014), J. Mol. Model., 20, 2354 .